Monocyte chemotactic protein 1B (UniProt P80343, BMDBP01387)

Organism: Bos taurus
Type: enzyme
General function: Involved in chemokine activity
Specific function: Chemotactic factor that attracts monocytes, but not neutrophils. Augments monocyte anti-tumor activity. Also induces the release of gelatinase B. This protein can bind heparin.

Associated metabolites
Heparin